Reaction: (+)-artemisinate (MNXM13415) + 3 an oxidized flavin (MNXM729100) + 4 H2O (WATER) = (+)-amorpha-4,11-diene (MNXM3912) + 3 a reduced flavin (MNXM728238) + 3 O2 (MNXM735438)
Not balanced or not checked.

The same reaction in each source database:
- MetaCyc: (+)-amorpha-4,11-diene + 3 dioxygen + 3 a reduced [NADPH-hemoprotein reductase] => artemisinate + 3 an oxidized [NADPH-hemoprotein reductase] + 4 H2O + H+

Names: amorpha-4,11-diene 12 monooxygenase
EC numbers: 1.14.14.114 (amorpha-4,11-diene 12 monooxygenase)
Source identifiers: MetaCyc RXN-13432
MetaNetX MNXR150732
